MNXR151886: reaction in the MetaNetX namespace

Reaction: 4-hydroxyphenylacetate = 2-phenylacetate
Not balanced or not checked.

The same reaction in each source database:
- KEGG R06790: Phenylacetic acid <=> 4-Hydroxyphenylacetate
- ModelSEED rxn39772: Phenylacetic acid = 4-Hydroxyphenylacetate
